MOROHASHI_META-ANALYSIS_WT/GL1_UP
Arabidopsis thaliana, PlantGSEA

Up-regulated genes from meta-analysis (q<0.05) by WT/gl1 (Table S 2 PubmedID:19247443)

Collection: Literature

Genes (153):
ABCB21, ABCG1, AGP22, AIR12, AKN2, AMT1;1, ANNAT3, AOP3, ASPGB1, AT1G09230, AT1G09250, AT1G12020, AT1G13670, AT1G17960, AT1G18390, AT1G21140, AT1G21830, AT1G23830, AT1G25390, AT1G27540, AT1G27580, AT1G28190, AT1G32700, AT1G32920, AT1G49500,
AT1G50290, AT1G61260, AT1G62422, AT1G63840, AT1G66180, AT1G67920, AT1G68070, AT1G72790, AT1G78410, AT2G18600, AT2G21640, AT2G25250, AT2G30930, AT2G32240, AT2G37750, AT2G41410, AT2G44130, AT2G44140, AT3G07730, AT3G08530, AT3G11130, AT3G13310, AT3G13845, AT3G15760, AT3G15770,
AT3G16120, AT3G22060, AT3G22750, AT3G48640, AT3G50550, AT3G51890, AT3G60860, AT4G01170, AT4G08850, AT4G11000, AT4G13505, AT4G33660, AT4G36750, AT4G38540, AT5G01210, AT5G01215, AT5G06865, AT5G11000, AT5G12350, AT5G14120, AT5G18310, AT5G22270, AT5G25100, AT5G25440, AT5G26830,
AT5G28630, AT5G40450, AT5G44020, AT5G50030, AT5G50760, AT5G54630, AT5G58120, AT5G61660, AT5G63520, CAC3, CBL1, CCH, CDA1, CML42, COBL2, CSLD2, CUL1, CWLP, CYP79B2, DDI1, DES1, DiT2.2, ECT2, EIN3, emb1967,
EXL2, FDH, FLA13, G6PD4, GA2OX6, GASA1, GATA1, GATA20, GC6, GPT2, HSFA7A, HXK3, IDD11, IQD14, J11, LCAT3, LHT7, LWD2, LYM2, MPK11, MSRB9, MUB4, MUG7, MYB3, MYB51,
NAC019, NAC6, NADP-ME4, NAP1;2, NAR1, PATL1, PBS2, PCR1, PCR2, PGIP1, PME31, PMT5, PROT2, RALFL22, RPL, SBI1, SCAMP4, SD2-5, TI2, TUB4, UGT74B1, UPB1, WNK4, WRKY53, WRKY8,
XTH24, YLS5, YSL2
